Pathway figure: Model for a feed-forward loop mechanism regulating activation of the JNK pathway by protein stabilization and destabilization
Paper: Regulation of Apoptotic c-Jun N-Terminal Kinase Signaling by a Stabilization-Based Feed-Forward Loop . Zhiheng Xu, et al. Mol Cell Biol. 2005 Nov;25(22):9949-9959. PMC1280282, F8
Candidate Homo sapiens genes, from OCR of the figure and alias matching: SH3RF1, RAC1, MKKS
